KREMEN2 (kringle containing transmembrane protein 2)
Signalling relations curated in SPIKE. Organism: Homo sapiens.

- Interacts with: DKK1 (IP) [PMID 12050670]